Phospholipid metabolism in Coxiella burnetii (strain RSA 493 / Nine Mile phase I)

Class: Lipid metabolism

Member: Phosphate acyltransferase, gene plsX (CBU_0492), UniProt Q83E40, EC 2.3.1.274
  a fatty acyl-[ACP] + phosphate = an acyl phosphate + holo-[ACP] [RHEA:42292]
  Location: Cytoplasm
  Function: Catalyzes the reversible formation of acyl-phosphate (acyl-PO(4)) from acyl-[acyl-carrier-protein] (acyl-ACP). This enzyme utilizes acyl-ACP as fatty acyl donor, but not acyl-CoA.
  Evidence for the pathway: by sequence model
Member: Glycerol-3-phosphate acyltransferase, gene plsY (CBU_1239), UniProt Q83C89, EC 2.3.1.275
  an acyl phosphate + sn-glycerol 3-phosphate = a 1-acyl-sn-glycero-3-phosphate + phosphate [RHEA:34075]
  Location: Cell inner membrane; Multi-pass membrane protein
  Evidence for the pathway: by sequence model
